Tabak2007_dopamine (BioModels BIOMD0000000138)

Organism: Chordata
Publication: PMID 17058022
Annotated as: GO:0014046, GO:0005267, GO:1902211

The model is encoded according to the paper Low dose of dopamine may stimulate prolactin secretion by increasing fast potassium currents Figure5 has been reproduced by MathSBML. One need to change the value of ga in order to get the three correct results.
the xppaut file of the model is avaiable on the following address offered by the author , http://www.math.fsu.edu/%7Ebertram/software/pituitary/JCNS_07.ode

Compartments: cell (size 1) GO:0005623

Species
- calcium concentration: symbol c; initial 0.3; CHEBI:29108; KEGG C00076. The concentration of Ca range can change from 0.1 to 0.3

Reactions
1. reaction_0000004: (nothing) => calcium concentration
   rate = (-ff) * (alpha * ica + kc * c) * cell
   GO:0006816

Rules and equations
- phik = 1 / (1 + exp((vn - V) / sn))
- phia = 1 / (1 + exp((va - V) / sa))
- phih = 1 / (1 + exp((V - vh) / sh))
- phif = 1 / (1 + exp((vf - V) / sf))
- phical = 1 / (1 + exp((vm - V) / sm))
- ica = gcal * phical * (V - vca)
- cinf = c^2 / (c^2 + ks^2)
- isk = gsk * cinf * (V - vk)
- ibk = gf * phif * (V - vk)
- ikdr = gk * n * (V - vk)
- ia = ga * phia * h * (V - vk)
- ik = isk + ibk + ikdr + ia
- d(V)/dt = (-(ica + ik)) / Cm
- d(n)/dt = lambda * (phik - n) / taun
- d(h)/dt = (phih - h) / tauh

Parameters
vca (reversal potential for Ca) = 50; vk (reversal potential for K) = -75; Cm (membrane capacitance) = 10; gk = 4; gcal = 2; gsk = 1.7; ga = 0; gf = 0; vn = -5; va = -20; vm = -20; vh = -60
vf = -20; sn = 10; sa = 10; sm = 12; sh = 5; sf = 5.6; taun = 30; tauh = 20; lambda = 0.7; kc = 0.16; ks = 0.5; ff = 0.01
alpha = 0.0015; n = 0.1; h = 0.1; V = -60